Protein: CDC39
Species: Saccharomyces cerevisiae S288C
Database: Gene Ontology annotations (SGD)
Regulator gene: S000000689, CCR4-NOT core subunit CDC39

Activated targets (1):
- DHH1 (S000002319), DExD/H-box ATP-dependent RNA helicase DHH1: target of ATPase activator activity, direct assay, PMID 27692063
